Type: protein
Organism: Homo sapiens

Curated causal relations that act on it:
Ub:E2 (complex: E2 conjugating enzyme, Ubiquitin) up-regulates the activity of [this protein] by ubiquitination.
  Evidence (PMID 34199813; Homo sapiens): The ubiquitination process is mediated sequentially by three classes of enzymes consisting of a Ub-activating enzyme E1, a Ub-conjugating enzyme E2, and a Ub ligase E3. Ub is first activated by E1 in an adenosine 5′-triphosphate (ATP)-dependent manner t

Regulated entity: NEURL1
Identifier: O76050
Protein name: E3 ubiquitin-protein ligase NEURL1